Rnf170 mouse PMID:38172607
GO-CAM causal activity model. Organism: Mus musculus.
Gene products: Rogdi

Activities:
1. activity of Rogdi [PMID 38172607]
   occurs in: tooth [PMID 38172607]
   is causally upstream of or within gene expression [PMID 38172607]
2. activity of Rogdi [PMID 38172607]
   is causally upstream of or within response to xenobiotic stimulus [PMID 38172607]
3. activity of Rogdi [PMID 38172607]
   is causally upstream of or within brain development [PMID 38172607]
4. activity of Rogdi [PMID 38172607]
   is causally upstream of or within pH reduction [PMID 38172607]
5. activity of Rogdi [PMID 38172607]
   is causally upstream of or within nervous system process [PMID 38172607]
6. activity of Rogdi [PMID 38172607]
   is causally upstream of or within memory [PMID 38172607]
7. activity of Rogdi [PMID 38172607]
   is causally upstream of or within locomotor rhythm [PMID 38172607]
8. activity of Rogdi [PMID 38172607]
   is causally upstream of or within locomotion [PMID 38172607]
9. activity of Rogdi [PMID 38172607]
   is causally upstream of or within enamel mineralization [PMID 38172607]